Arabidopsis thaliana: enzymatic reactions outside pathways, EC 4.3

Source: AraCyc

Reactions:
- L-threonine => 2-oxobutanoate + ammonium (EC 4.3.1.19; THREDEHYD-RXN)
   enzyme: threonine deaminase, encoded by AT3G10050.1; cofactors: pyridoxal 5'-phosphate; activated by Li+, L-valine (allosteric), Na+, K+, ammonium; inhibited by Mg2+, L-isoleucine (allosteric), Ca2+; Km L-threonine 7900 µM; evidence: experimental, PMID 12427039
- L-serine => pyruvate + ammonium (EC 4.3.1.17; 4.3.1.17-RXN)
   enzyme: L-serine ammonia-lyase, encoded by AT4G11640.1; evidence: computational
- tryptamine + secologanin <=> strictosidine + H2O (EC 4.3.3.2; STRICTOSIDINE-SYNTHASE-RXN)
   enzyme: strictosidine synthase, encoded by AT3G51450.1, AT1G74010.1, AT3G57010.1, AT2G41300.1, AT3G51440.1, AT1G08470.1, AT1G74000.1, AT3G51430.1, AT2G41290.1, AT3G51420.1, AT3G59530.1, AT3G57030.1, AT3G57020.1, AT5G22020.1, AT1G74020.1; evidence: computational
- D-serine => pyruvate + ammonium (EC 4.3.1.18; DSERDEAM-RXN)
   enzyme: serine racemase, encoded by AT4G11640.1; evidence: experimental, PMID 16483618
- 2-(cystein-S-yl)-2-(1H-indol-3-yl)-acetonitrile + 2 NADP+ => camalexin + hydrogen cyanide + CO2 + 2 NADPH + 2 H+ (EC 4.3.3; RXN-18199)
   enzyme: AT1G13090.2, encoded by AT1G13090.2; evidence: computational
   enzyme: AT3G26280.2, encoded by AT3G26280.2; evidence: computational
